Pathway figure: Overcoming the matched-sample bottleneck: an orthogonal approach to integrate omic data
Paper: Overcoming the matched-sample bottleneck: an orthogonal approach to integrate omic data. Tin Nguyen, et al. Sci Rep. 2016;6:29251. PMC4941544, Figure 3
Possible Homo sapiens genes, matched automatically to the figure's text: BAD, RALBP1, EGF, STAT3, SMAD4, BRCA2, TGFBR1

Caption: The green rectangle nodes and black arrows show the KEGG genes and their interactions while the blue nodes and red arrows show the miRNAs and their interactions with the genes. In each miRNA node added, we show the total number of miRNAs (blue circles) that are known to target the gene, and the names of the miRNA (blue rectangles) that were actually measured in the 6 pancreatic miRNA datasets. This is a subset of the total set of miRNAs known to target genes on this pathway.
